# EMID1
Organism: Homo sapiens
Identifier: Q96A84
Protein name: EMI domain-containing protein 1

Regulation collected from pathway and interaction resources:
- FOXP3 (Forkhead box protein P3) regulates transcription of EMID1 [HTRIdb; PMID 20554955]

Intercellular roles and location: ecm, extracellular, intracellular, secreted